Compound: Chrysoeriol
KEGG compound C04293
Also called: 5,7,4'-Trihydroxy-3'-methoxyflavone; 3'-O-Methylluteolin

## Properties
  Formula: C16H12O6
  Exact mass: 300.0634
  Mol weight: 300.26

## Reactions
  S-Adenosyl-L-methionine + Luteolin <=> S-Adenosyl-L-homocysteine + Chrysoeriol (R03587, EC 2.1.1.42)

## Pathways
  Flavone and flavonol biosynthesis (map00944)

## Classification
  Lipids > PK  Polyketides > PK12 Flavonoids > PK1211 Flavones and Flavonols
  Phytochemical compounds > Flavonoids > Flavonoids > Flavones

## Cross-references
  CAS: 491-71-4
  PubChem: 6953
  ChEBI: 16514
  LIPIDMAPS: LMPK12110799
  KNApSAcK: C00001029
  J-GLOBAL: J90.397C
